Organism: Brucella melitensis biotype 1 (strain ATCC 23456 / CCUG 17765 / NCTC 10094 / 16M)

Member: Ubiquinone/menaquinone biosynthesis C-methyltransferase UbiE, gene ubiE (BMEII0233), UniProt Q8YDE4, EC 2.1.1.163, 2.1.1.201
  a 2-demethylmenaquinol + S-adenosyl-L-methionine = a menaquinol + S-adenosyl-L-homocysteine + H(+) [RHEA:42640]
  a 2-methoxy-6-(all-trans-polyprenyl)benzene-1,4-diol + S-adenosyl-L-methionine = a 5-methoxy-2-methyl-3-(all-trans-polyprenyl)benzene-1,4-diol + S-adenosyl-L-homocysteine + H(+) [RHEA:28286]
  Evidence for the pathway: by sequence model
Member: Ubiquinone biosynthesis O-methyltransferase, gene ubiG (BMEI0188), UniProt Q8YJ98, EC 2.1.1.222, 2.1.1.64
  a 3-demethylubiquinol + S-adenosyl-L-methionine = a ubiquinol + S-adenosyl-L-homocysteine + H(+) [RHEA:44380]
  a 3-(all-trans-polyprenyl)benzene-1,2-diol + S-adenosyl-L-methionine = a 2-methoxy-6-(all-trans-polyprenyl)phenol + S-adenosyl-L-homocysteine + H(+) [RHEA:31411]
  Evidence for the pathway: by sequence model

Pathway: ubiquinone biosynthesis (cofactor biosynthesis) in Brucella melitensis biotype 1 (strain ATCC 23456 / CCUG 17765 / NCTC 10094 / 16M).
